CDC28 (SGD:S000000364)
Organism: Saccharomyces cerevisiae S288C
Type: Gene Ontology causal activity model

Annotated activities:
- CDC28 has RNA polymerase II complex binding [direct assay: PMID 22689984]
- CDC28 has cyclin-dependent protein serine/threonine kinase activity; part of G1/S transition of mitotic cell cycle [direct assay: PMID 2142620]
- CDC28 has cyclin-dependent protein serine/threonine kinase activity; input SAC6 [direct assay: PMID 27068241]
- CDC28 has histone binding [direct assay: PMID 20855529]
- CDC28 acts in mitotic sister chromatid biorientation [genetic interaction: PMID 22056777]
- CDC28 acts in positive regulation of mitotic DNA damage checkpoint [mutant phenotype: PMID 15496928]
- CDC28 acts in negative regulation of DNA-templated transcription [mutant phenotype: PMID 12081645]
- CDC28 acts in negative regulation of sister chromatid cohesion [mutant phenotype: PMID 21549314]
- CDC28 acts in synaptonemal complex assembly [mutant phenotype: PMID 20825495]
- CDC28 acts in regulation of protein localization to chromatin (input RLF2) [direct assay: PMID 25602519]
- CDC28 acts in DNA double-strand break processing (input DNA2) [mutant phenotype: PMID 21841787]
- CDC28 acts in positive regulation of nuclear cell cycle DNA replication [direct assay: PMID 14747467]
- CDC28 acts in protein localization to nucleus (input FUS2) [mutant phenotype: PMID 19188495]
- CDC28 acts in negative regulation of double-strand break repair via nonhomologous end joining [mutant phenotype: PMID 19699692]
- CDC28 acts in positive regulation of double-strand break repair via homologous recombination [mutant phenotype: PMID 15496928]
- CDC28 acts in positive regulation of glycogen catabolic process [mutant phenotype: PMID 27203179]
- CDC28 acts in positive regulation of triglyceride catabolic process [mutant phenotype: PMID 19150427]
- CDC28 acts in positive regulation of mitotic cell cycle [mutant phenotype: PMID 2165600]
- CDC28 acts in mitotic spindle assembly (input ASE1) [genetic interaction: PMID 21558801]
- CDC28 acts in positive regulation of transcription by RNA polymerase II [mutant phenotype: PMID 22689984]
- CDC28 acts in positive regulation of trehalose catabolic process [genetic interaction: PMID 27203179]
- CDC28 acts in regulation of budding cell apical bud growth [mutant phenotype: PMID 17417630]
- CDC28 acts in positive regulation of meiotic cell cycle [mutant phenotype: PMID 16814718]
- CDC28 acts in protein localization to spindle microtubule (input IPL1) [mutant phenotype: PMID 22521784]
- CDC28 acts in negative regulation of transcription by RNA polymerase II (part of mitotic cell cycle; input YOX1) [mutant phenotype: PMID 22056777]
- CDC28 acts in negative regulation of meiotic cell cycle [mutant phenotype: PMID 12081645]
- CDC28 acts in regulation of telomere maintenance via telomerase [genetic interaction: PMID 19135888]
- CDC28 acts in protein catabolic process (input SIC1) [genetic interaction: PMID 21993622]
- CDC28 acts in protein catabolic process (input ASH1) [mutant phenotype: PMID 21098119]
- CDC28 acts in negative regulation of mitotic cell cycle [direct assay: PMID 10074450]
- CDC28 acts in positive regulation of DNA-templated transcription [direct assay: PMID 1652372]
- CDC28 acts in regulation of spindle assembly (input ASE1) [mutant phenotype: PMID 21558801]
- CDC28 acts in post-Golgi vesicle-mediated transport [mutant phenotype: PMID 22767578]
- CDC28 acts in protein localization to nuclear periphery (input INO1) [mutant phenotype: PMID 20702586]
- CDC28 acts in regulation of protein localization (happens during mitotic S phase; input RNR4) [mutant phenotype: PMID 29263158]
- CDC28 acts in meiotic DNA double-strand break processing [genetic interaction: PMID 20150422]
- CDC28 acts in negative regulation of mitotic actomyosin contractile ring assembly [mutant phenotype: PMID 24413167]
- CDC28 acts in positive regulation of mitotic spindle pole body separation [genetic interaction: PMID 16688214]
- CDC28 acts in 7-methylguanosine mRNA capping [mutant phenotype: PMID 22689984]
- CDC28 acts in regulation of filamentous growth [mutant phenotype: PMID 9891070]
- CDC28 acts in protein localization to nuclear periphery (input GAL1) [mutant phenotype: PMID 20702586]
- CDC28 acts in double-strand break repair via nonhomologous end joining (input LIF1) [mutant phenotype: PMID 22563681]
- CDC28 has protein kinase activity [high throughput direct assay: PMID 16319894]
- CDC28 has protein serine/threonine kinase activity; input IPL1 [mutant phenotype: PMID 22521784]
- CDC28 has protein serine/threonine kinase activity; input RPO21 [direct assay: PMID 22689984]
- CDC28 has protein serine/threonine kinase activity; input DNA2 [mutant phenotype: PMID 21841787]
- CDC28 has protein serine/threonine kinase activity; input SMC4 [direct assay: PMID 24319056]
- CDC28 has protein serine/threonine kinase activity; input HOF1 [direct assay: PMID 21498574]
- CDC28 has protein serine/threonine kinase activity; input NTH1 [direct assay: PMID 27203178]
- CDC28 has protein serine/threonine kinase activity; input RLF2 [direct assay: PMID 25602519]
- CDC28 has protein serine/threonine kinase activity; input PDS1 [direct assay: PMID 12050115]
- CDC28 has protein serine/threonine kinase activity; input RAD51; part of G2/M transition of mitotic cell cycle [direct assay: PMID 32083180]
- CDC28 has protein serine/threonine kinase activity; input RAD52; part of G2/M transition of mitotic cell cycle [direct assay: PMID 32083180]
- CDC28 has protein serine/threonine kinase activity; input ECO1 [direct assay: PMID 23314252]
- CDC28 has protein serine/threonine kinase activity; input LIF1 [direct assay: PMID 22563681]
- CDC28 has protein serine/threonine kinase activity; input BUD3 [direct assay: PMID 24319056]
- CDC28 has protein serine/threonine kinase activity; input SWE1 [direct assay: PMID 16096060]
Other statements:
- CDC28 (located in cellular bud neck) [direct assay: PMID 12554645]
- CDC28 (located in cytoplasm) [direct assay: PMID 3312233]
- CDC28 (located in cytoplasmic stress granule) [high throughput direct assay: PMID 26777405]
- CDC28 (located in endoplasmic reticulum) [direct assay: PMID 17560371]
- CDC28 (located in nucleus) [direct assay: PMID 14685274]
- CDC28 (part of cyclin-dependent protein kinase holoenzyme complex) [direct assay: PMID 2142620]